Compound: Gibberellin A14
KEGG compound C11858

Properties
  Formula: C20H28O5
  Exact mass: 348.1937
  Mol weight: 348.43

Reactions
  Gibberellin A14 <=> Gibberellin A37 open lactone (R06324)
  Gibberellin A12 <=> Gibberellin A14 (R06333)
  Gibberellin A14 aldehyde <=> Gibberellin A14 (R06339)

Pathways
  Diterpenoid biosynthesis (map00904)
  Metabolic pathways (map01100)
  Biosynthesis of secondary metabolites (map01110)

Modules
  Gibberellin A1 biosynthesis, GGPP => GA1 (M00929)

Classification
  Lipids > PR  Prenol lipids > PR01 Isoprenoids > PR0104 C20 isoprenoids (diterpenes) > PR010417 Gibberellins
  Phytochemical compounds > Terpenoids > Diterpenoids (C20) > Gibberellins

Cross-references
  CAS: 4955-22-0
  PubChem: 14020
  LIPIDMAPS: LMPR0104170015
  KNApSAcK: C00000014
  NIKKAJI: J8.619C
